LPS-assembly protein LptD (lptD, b0054, UniProt P31554)

Organism: Escherichia coli K-12 MG1655
General function: response to organic substance
Specific function: Together with LptE, is involved in the assembly of lipopolysaccharide (LPS) at the surface of the outer membrane. Contributes to n-hexane resistance.

Pathways:
Lipopolysaccharide biosynthesis (PW000831); Lipopolysaccharide biosynthesis (ec00540)

Gene Ontology:
Function: cell outer membrane; Gram-negative-bacterium-type cell outer membrane assembly; lipopolysaccharide transport; response to organic substance